AMPK signaling pathway
Unraveling the Mystery of Energy-Sensing Enzymes and Signaling Pathways in Tumorigenesis and Their Potential as Therapeutic Targets for Cancer. Zeenat Mirza, et al. Cells. 2024 Sep;13(17). PMC11394487, F5

AMPK signaling pathway. AMPK activates AKT, MAP2K3, MLYCD, NAD+, PCAF-SWI/SNF, PFKFB, PI3K, SLC2A1, SLC2A4, and Tsc1-Tsc2 and inhibits ACC, CFTR, CRTC2, ELAVL1, FASN, glycogen synthase, HMGCR, HNF4A, LIPE, PPAT, and TBC1D1 via the phosphorylation of ACC, AKT, EEF2K, EP300, glycogen synthase, MLYCD, PFKFB, and PPAT. MTOR activates EIF4EBP1 and RPS6KB1 and inhibits ULK1 via phosphorylation. ULK1 induces autophagy. EEF2 is activated upon phosphorylation by EEF2K, which induces protein elongation. NOS3 is activated following phosphorylation by AKT1, promoting angiogenesis

Possible Homo sapiens genes, matched automatically to the figure's text: STIM1, TBC1D1, STK11, STRADA, CKM, MLST8, RPTOR, MTOR, TSC1, TSC2, EIF4EBP1, ULK1, HMGCR, CFTR, LIPB, FASN, EEF2K, HNF4A, EEF2, CCND1, CPT2
